Fbn1 (MGI:MGI:95489)
GO-CAM causal activity model. Organism: Mus musculus.

Annotated activities:
- Fbn1 has protein binding; input Thsd4 [physical interaction: PMID 19940141]
- Fbn1 has protein binding; input Adamtsl2 [physical interaction: PMID 25762570]
Other statements:
- Fbn1 (located in extracellular matrix (part of fibroblast)) [direct assay: PMID 17099216]
- Fbn1 (located in microfibril (part of ciliary body)) [direct assay: PMID 26405179]
- Fbn1 (located in microfibril (part of lens capsule)) [direct assay: PMID 26405179]
- Fbn1 (located in microfibril) [author statement supported by traceable reference: PMID 7744963]